Organism: Photobacterium profundum (strain SS9)

Sub-pathway: acetyl-CoA from myo-inositol
Step 5 of 7: 5-dehydro-2-deoxygluconokinase, gene iolC (PBPRB0464), UniProt Q6LK43, EC 2.7.1.92
  5-dehydro-2-deoxy-D-gluconate + ATP = 6-phospho-5-dehydro-2-deoxy-D-gluconate + ADP + H(+) [RHEA:13497]
  Evidence for the pathway: by sequence model

Pathway: myo-inositol degradation into acetyl-CoA (polyol metabolism) in Photobacterium profundum (strain SS9).
